Organism: Bacillus subtilis 168
Source: SubtiWiki functional category

Genes and their functions:
- spsC (BSU_37890): legionaminic acid synthesis
   product: aminotransferase
   reaction: legionaminic acid synthesis [PMID 32817102]
   cofactors: PLP [PMID 12429098]
   localization: binds the outer surface of the forming spore [PMID 14602648]
- spsD (BSU_37880): legionaminic acid synthesis
   reaction: required for spore crust assembly, legionaminic acid synthesis [PMID 32817102]
- spsE (BSU_37870): legionaminic acid synthesis
   product: legionaminic acid synthase
   reaction: required for spore crust assembly, legionaminic acid synthesis [PMID 32817102]
- spsG (BSU_37850): legionaminic acid synthesis
   reaction: required for spore crust assembly, legionaminic acid synthesis [PMID 32817102]
   localization: cell membrane (according to UniProt)
- yodU (BSU_19810): legionaminic acid synthesis
   product: UDP-NAcGlcA inverting 4,6-dehydratase (N-terminal part)
   reaction: SpsM catalyzes the C-4/C-6 dehydration of the UDP-GlcNAc to produce UDP-4-keto-6-deoxy-GlcNAc, this is the first reaction of the legionaminic acid biosynthesis pathway [PMID 32817102]; required for spore crust assembly, legionaminic acid synthesis [PMID 32817102]
   localization: secreted (according to Swiss-Prot)
- ypqP (BSU_21670): legionaminic acid synthesis
   product: UDP-NAcGlcA inverting 4,6-dehydratase (C-terminal part)
   reaction: SpsM catalyzes the C-4/C-6 dehydration of the UDP-GlcNAc to produce UDP-4-keto-6-deoxy-GlcNAc, this is the first reaction of the legionaminic acid biosynthesis pathway [PMID 32817102]; required for spore crust assembly, legionaminic acid synthesis [PMID 32817102]

This is the category Biosynthesis of legionaminic acid (for spore crust))

Parent categories: Metabolism > Additional metabolic pathways > Miscellaneous metabolic pathways
